Cell division protein FtsZ (ftsZ, b0095, UniProt P0A9A6)

Organism: Escherichia coli K-12 MG1655
General function: protein polymerization
Specific function: Essential cell division protein that forms a contractile ring structure (Z ring) at the future cell division site. The regulation of the ring assembly controls the timing and the location of cell division. One of the functions of the FtsZ ring is to recruit other cell division proteins to the septum to produce a new cell wall between the dividing cells. Binds GTP and shows GTPase activity. Polymerization and bundle formation is enhanced by CbeA.

Gene Ontology:
Function: barrier septum assembly; cell division; cell division site; cytoplasm; FtsZ-dependent cytokinesis; GTP binding; GTPase activity; identical protein binding; metabolic process; protein complex; protein polymerization